Reaction: 9,10-disecoandrosta-1(10),2-dien-4-oate (MNXM1091946) + H2O (WATER) = (2Z,4Z)-2-Hydroxyhexa-2,4-dienoic acid (MNXM1093166) + 3-[(3aS,4S,7aS)-7a-Methyl-1,5-dioxo-octahydro-1H-inden-4-yl]propanoic acid (MNXM1093174)
Not balanced or not checked.
Compounds:
- 9,10-disecoandrosta-1(10),2-dien-4-oate (MNXM1091946; biggM:49dsha)
- H2O (WATER; mnx:WATER), H2O, charge 0, SMILES [H]O[H]
- (2Z,4Z)-2-Hydroxyhexa-2,4-dienoic acid (MNXM1093166; biggM:hhd)
- 3-[(3aS,4S,7aS)-7a-Methyl-1,5-dioxo-octahydro-1H-inden-4-yl]propanoic acid (MNXM1093174; biggM:hip)

The same reaction in each source database:
- BiGG: (2Z,4Z)-2-Hydroxyhexa-2,4-dienoic acid + 3-[(3aS,4S,7aS)-7a-Methyl-1,5-dioxo-octahydro-1H-inden-4-yl]propanoic acid = H2O H2O + 9,10-disecoandrosta-1(10),2-dien-4-oate

Names: MNXR76953

Source identifiers: BiGG HDAD
MetaNetX MNXR158103
